MNXR144082: RXN-8477.c

Reaction: UDP + H(+) + picrocrocin = UDP-alpha-D-glucose + 3beta-hydroxy-beta-cyclocitral
Mass and charge balanced.
Compounds:
- UDP (MNXM1102128; chebi:58223), C9H11N2O12P2, charge -3, SMILES O=C1C=CN([C@@H]2O[C@H](COP(=O)([O-])OP(=O)([O-])[O-])[C@@H](O)[C@H]2O)C(=O)N1
- H(+) (MNXM1; mnx:PROTON), H, charge 1, SMILES [H+]
- picrocrocin (MNXM732443; chebi:53168), C16H26O7, charge 0, SMILES CC1=C(C=O)C(C)(C)C[C@H](O[C@@H]2O[C@H](CO)[C@@H](O)[C@H](O)[C@H]2O)C1
- UDP-alpha-D-glucose (MNXM1364019; chebi:58885), C15H22N2O17P2, charge -2, SMILES O=C1C=CN([C@@H]2O[C@H](COP(=O)([O-])OP(=O)([O-])O[C@H]3O[C@H](CO)[C@@H](O)[C@H](O)[C@H]3O)[C@@H](O)[C@H]2O)C(=O)N1
- 3beta-hydroxy-beta-cyclocitral (MNXM4177; chebi:53167), C10H16O2, charge 0, SMILES CC1=C(C=O)C(C)(C)C[C@H](O)C1
EC numbers: 2.4.1; 2.4.1.-

The same reaction in each source database:
- MetaCyc RXN-8477: UDP-alpha-D-glucose + 3beta-hydroxy-beta-cyclocitral => H+ + picrocrocin + UDP
- ModelSEED rxn24954 (RXN-8477.c): (3S)-3-Hydroxycyclocitral + UDP-GLUCOSE = UDP + Picrocrocin
- ModelSEED rxn37360 (RXN-8477.c.metaexp.CPD-12575): UDP-glucose + (3S)-3-Hydroxycyclocitral = UDP + Picrocrocin
